EC 1.7.2.4: nitrous-oxide reductase (BRENDA) (part 2 of 3)
Reaction: nitrogen + H2O + 2 ferricytochrome c = Nitrous oxide + 2 ferrocytochrome c + 2 H+
Names used in Marinobacter nauticus: N2O reductase [Ghosh 2007, Carreira 2020]; N2OR [Ghosh 2007, DellAcqua 2012, Johnston 2017, Carreira 2020]; nitrous oxide reductase [Ghosh 2007, Johnston 2017]; MhN2OR [Johnston 2017]; NosZ [Carreira 2020]

Protein in Pseudomonas stutzeri: wild-type, C622D-mutant laccking copper in the CuA-site and N2OR V a mutant which lacks CuZ [Rasmussen 2000]; studied in [Farrar 1998, Dreusch 1996, Viebrock 1988, Zumft 1982, Johnston 2015]; ATCC 14405 [Coyle 1985, Snyder 1984]; nosZ (P19573) [Wan 2012]
Natural substrates and products in Pseudomonas stutzeri: nitrous oxide + reduced acceptor -> nitrogen + H2O + acceptor [Rasmussen 2000, Farrar 1998, Dreusch 1996, Viebrock 1988, Coyle 1985, Snyder 1984, Zumft 1982]
Substrates and products in Pseudomonas stutzeri: nitrous oxide + reduced acceptor -> nitrogen + H2O + acceptor (photochemically-reduced benzyl viologen as electron donor) [Coyle 1985, Snyder 1984]; nitrous oxide + reduced acceptor -> nitrogen + H2O + acceptor (methyl viologen as electron donor) [Zumft 1982]; N2O + reduced methyl viologen -> N2 + oxidized methyl viologen [Wan 2012]
Metals and ions in Pseudomonas stutzeri: Cu (wild-type 9.9 atoms per protein dimer) [Rasmussen 2000]; Cu (CuA is electron transfer center, CuZ is the catalytic center) [Farrar 1998]; Cu [Dreusch 1996, Snyder 1984]; Cu (8 atoms per mol enzyme) [Coyle 1985, Zumft 1982]; copper (dependent on. The enzyme nitrous oxide reductase contains two copper sites: a binuclear site known as CuA that functions as an electron transfer site, and an unusual tetranuclear copper sulfide cluster active site, where N2O binds and is reduced. Two forms of this tetranuclear site have been structurally characterized. One, known as CuZ*, has a mu4 sulfide ligand bridging all four coppers and a solvent derived ligand on an open edge (the CuI-CuIV edge) where N2O is proposed to bind. The other form of the cluster, known as CuZ, has an additional mu2 sulfur ligand bridging the CuI-CuIV edge. Raman spectroscopic analysis and computationa modelling of Cu site structure and mechanism, binding and interaction, overview. Protonation state of the mu2 sulfur ligand on the CuI-CuIV edge in 1-hole and 2-hole CuZ) [Johnston 2015]
Inhibitors (-) in Pseudomonas stutzeri: O2 (unpurified enzyme is rapid inactivated at air) [Coyle 1985]; O2 (inactivation with O2 is largely reversible by exposure to benzyl viologen cation radical at room temperature for several hours) [Snyder 1984]; S2O42- (irreversible formation of inactive blue form of the enzyme) [Zumft 1982]
Specific activity in Pseudomonas stutzeri: 5.5 µmol/min/mg (wild-type) [Rasmussen 2000]; 453 µmol/min/mg (enzyme purified from transgenic Nicotiana tabacum, pH 7.1, 37°C) [Wan 2012]
Localisation in Pseudomonas stutzeri: periplasm (soluble) [Farrar 1998, Dreusch 1996]
Variants in Pseudomonas stutzeri: C622D (no activity, distorted CuA-centre) [Rasmussen 2000]; C165G (retaines catalytic activity) [Dreusch 1996]; C165G (Cys165 is not available for Cu cooordination) [Dreusch 1996]
Subunits in Pseudomonas stutzeri: homodimer (2 * 74000, SDS-PAGE) [Coyle 1985]; homodimer (alpha2, 2 * 62000, SDS-PAGE) [Zumft 1982]
Molecular weight in Pseudomonas stutzeri: 74000 Da (2 * 74000, SDS-PAGE) [Coyle 1985]; 118000 Da (gel filtration) [Coyle 1985]; 130000 Da (non denaturating PAGE) [Coyle 1985]; 87000 Da (gel filtration) [Snyder 1984]; 62000 Da (alpha2, 2 * 62000, SDS-PAGE) [Zumft 1982]; 120000 Da (gel filtration) [Zumft 1982]
Thermal stability in Pseudomonas stutzeri: 25 °C (85% inactivation after 20 h) [Coyle 1985]
Cloning in Pseudomonas stutzeri: expression in Escherichia coli HB101, no activity [Viebrock 1988]; expression in Nicotiana tabacum [Wan 2012]
Purification in Pseudomonas stutzeri: a pink form is isolated when the purification is done aerobically, a purple form when the purification is under anaerobic conditions [Coyle 1985]
Application in Pseudomonas stutzeri: degradation (plays a critical enviromental role in preventing release into the atmosphere of the potent greenhouse gas nitrous oxide) [Rasmussen 2000]; agriculture (expression of both the senzyme-coding gene nosZ and the mega-cassette of five coding sequences nosFLZDY in Nicotiana tabacum leads to active recombinant N2OR. Extracts from both types of transgenic plants exhibit N2O-reducing activity. The single-gene strategy produces higher reductase capability than the whole-operon approach. Bacterial nitrous oxide reductase expressed in plants could convert N2O into inert N2 without involvement of other Nos proteins) [Wan 2012]
Names used in Pseudomonas stutzeri: NosZ [Wan 2012]; nitrous oxide reductase [Johnston 2015]; PsN2OR [Johnston 2015]

Protein in Cereibacter sphaeroides: f. sp. denitrificans IL106 [Sato 1999, Sabaty 1999, Sato 1998]; studied in [Michalski 1986, McEwan 1985, Mattila 2005]
Natural substrates and products in Cereibacter sphaeroides: nitrous oxide + reduced acceptor -> nitrogen + H2O + acceptor [Sato 1999, Sabaty 1999, Sato 1998, Michalski 1986, McEwan 1985]
Substrates and products in Cereibacter sphaeroides: nitrous oxide + reduced acceptor -> nitrogen + H2O + acceptor (dithionite-reduced benzyl viologen as electron donor) [Sato 1999]; nitrous oxide + reduced acceptor -> nitrogen + H2O + acceptor (photochemically-reduced benzyl viologen as electron donor) [Sato 1998]; nitrous oxide + reduced acceptor -> nitrogen + H2O + acceptor (photochemically reduced benzyl viologen and 3,3',5,5'-tetramethylbenzidine as electron donor) [Michalski 1986]; N2O + reduced cytochrome c550 -> N2 + H2O + cytochrome c550 [Mattila 2005]; N2O + reduced pseudoazurin -> N2 + H2O + pseudoazurin [Mattila 2005]
Metals and ions in Cereibacter sphaeroides: Cu (7.0 atoms per dimer, needs 0.001 mM Cu2+ for full activity) [Sato 1998]; Cu (4 atoms per mol) [Michalski 1986]; Ni (0.76 atoms per mol) [Michalski 1986]; Zn (2 atoms per mol) [Michalski 1986]; Cu [McEwan 1985]; Cu (A monomer carries 2 copper centers: CuA, which is a binuclear mixed-valence center similar to the CuA of cytochrome oxidases,4 and CuZ, a tetranuclear sulfidebridged copper cluster.) [Mattila 2005]
Activators (+) in Cereibacter sphaeroides: NO2- (increases the synthesis of N2O-reductase) [Sabaty 1999]
Inhibitors (-) in Cereibacter sphaeroides: O2 (turnover dependent inactivation) [Sato 1999]; EDTA (complete inhibition at 0.1 mM) [Sato 1998]; Ni2+ (50% inhibition at 0.1 mM) [Sato 1998]; Zn2+ (complete inhibition at 0.1 mM) [Sato 1998]
Specific activity in Cereibacter sphaeroides: 44 µmol/min/mg (aerobic form) [Sato 1999, Sato 1998]; 78 µmol/min/mg (anaerobic form) [Sato 1999]; 50.4 µmol/min/mg [Michalski 1986]
Subunits in Cereibacter sphaeroides: homodimer (2 * 66180, MALDI-TOF) [Sato 1999, Sato 1998]; homodimer (2 * 67000, SDS-PAGE) [Sato 1998]; homodimer [Mattila 2005]
Molecular weight in Cereibacter sphaeroides: 66180 Da (2 * 66180, MALDI-TOF) [Sato 1999, Sato 1998]; 67000 Da (2 * 67000, SDS-PAGE) [Sato 1998]; 105000 Da (gel filtration) [Sato 1998]; 95000 Da (gel filtration) [Michalski 1986]
pH optimum in Cereibacter sphaeroides: 8.5-9 (with reduced benzyl viologen as electron donor) [Sato 1999]
Temperature optimum in Cereibacter sphaeroides: 60 °C [Sato 1999]
Thermal stability in Cereibacter sphaeroides: 70 °C (most of activity lost) [Sato 1999]
Stability in Cereibacter sphaeroides: turnover dependent inactivation, promoted by zinc ions at 0.01 mM [Sato 1999]
Storage in Cereibacter sphaeroides: 4°C, retained most of its activity after aerobic storage for 2 months without any additives [Sato 1999]
Purification in Cereibacter sphaeroides: purification under anaerobic conditions [Sato 1999]; purification aerobically at 4°C [Sato 1998]
Names used in Cereibacter sphaeroides: nitrous oxide reductase [Mattila 2005]

Protein in Stutzerimonas stutzeri: nosZ (P19573) (i.e. Pseudomonas stutzeri) [Zhang 2021, Kroneck 2018, Carreira 2017, Pauleta 2020]
Natural substrates and products in Stutzerimonas stutzeri: nitrous oxide + 2 ferrocytochrome c + 2 H+ -> nitrogen + H2O + 2 ferricytochrome c [Zhang 2021, Carreira 2017, Pauleta 2020]; nitrogen + H2O + 2 ferricytochrome c -> nitrous oxide + 2 ferrocytochrome c + 2 H+ [Kroneck 2018]
Substrates and products in Stutzerimonas stutzeri: nitrous oxide + benzyl viologen + H+ -> nitrogen + oxidized benzyl viologen + H2O [Zhang 2021]
Cofactors in Stutzerimonas stutzeri: cytochrome c [Zhang 2021]
Metals and ions in Stutzerimonas stutzeri: Cu2+ (contains copper) [Zhang 2021]; Cu2+ (the enzyme has a mixed-valent Cys-bridged [Cu1.5+(CyS)2Cu1.5+] copper site) [Kroneck 2018]; Cu2+ (the multicopper enzyme contains a CuA and a tetranuclear copper sulfide-bridged CuZ center) [Carreira 2017]; Cu2+ (the enzyme contains a tetranuclear copper-sulfide center consisting of the binuclear mixed-valent CuA center that acts as the electron transferring center, and the catalytic center, CuZ) [Pauleta 2020]
Function in Stutzerimonas stutzeri: metabolism (the enzyme catalyses the last step of denitrification) [Carreira 2017]
Variants in Stutzerimonas stutzeri: D576A (the mutant shows specific activity comparable to the wild type enzyme) [Zhang 2021]; D576A/S550A (the mutant shows decreased specific activity compared to the wild type enzyme) [Zhang 2021]; H583A (inactive) [Zhang 2021]; H583D (the oxidation rate of the CuA site in the mutant enzyme is much lower than that of wild type) [Zhang 2021]; H583E (the oxidation rate of the CuA site in the mutant enzyme is much lower than that of wild type) [Zhang 2021]; H583F (inactive) [Zhang 2021]; H583K (inactive) [Zhang 2021]; H583N (inactive) [Zhang 2021]; H583W (inactive) [Zhang 2021]; H583Y (the mutant has a redox-inert CuA site) [Zhang 2021]; H583Y/D576A (inactive although CuZ is still present) [Zhang 2021]
Subunits in Stutzerimonas stutzeri: homodimer [Pauleta 2020]
Cloning in Stutzerimonas stutzeri: expressed in Escherichia coli BL21(DE3) cells [Zhang 2021]
Names used in Stutzerimonas stutzeri: N2OR [Zhang 2021, Kroneck 2018, Pauleta 2020]; nitrous oxide reductase [Zhang 2021, Kroneck 2018, Carreira 2017, Pauleta 2020]; N2O reductase [Carreira 2017]; NosZ [Pauleta 2020]

Protein in Wolinella succinogenes: ATCC 29543 [Zhang 1993]; under anaerobic conditions cytochrome c oxidase activity is observed [Teraguchi 1989]; studied in [Pauleta 2020]
Natural substrates and products in Wolinella succinogenes: nitrous oxide + reduced acceptor -> nitrogen + H2O + acceptor [Zhang 1993, Teraguchi 1989]; nitrous oxide + 2 ferrocytochrome c + 2 H+ -> nitrogen + H2O + 2 ferricytochrome c [Pauleta 2020]
Substrates and products in Wolinella succinogenes: nitrous oxide + reduced acceptor -> nitrogen + H2O + acceptor (photochemically-reduced benzyl viologen as electron donor) [Zhang 1993]; N2O + reduced benzyl viologen -> N2 + H2O + benzyl viologen [Teraguchi 1989]
Metals and ions in Wolinella succinogenes: Cu [Zhang 1993]; Ca2+ (1.2 atoms per subunit) [Teraguchi 1989]; Cu (2.9 atoms per subunit) [Teraguchi 1989]; Fe (1 atom per mol) [Teraguchi 1989]; Cu2+ (the enzyme contains a tetranuclear copper-sulfide center consisting of the binuclear mixed-valent CuA center that acts as the electron transferring center, and the catalytic center, CuZ) [Pauleta 2020]
KM in Wolinella succinogenes: 0.004 mM for benzyl viologen [Teraguchi 1989]; 0.0075 mM for N2O [Teraguchi 1989]
Specific activity in Wolinella succinogenes: 160 µmol/min/mg [Teraguchi 1989]
Subunits in Wolinella succinogenes: homodimer (2 * 88000, SDS-PAGE) [Teraguchi 1989]
Molecular weight in Wolinella succinogenes: 88000 Da (2 * 88000, SDS-PAGE) [Teraguchi 1989]; 162000 Da (gel filtration) [Teraguchi 1989]
Storage in Wolinella succinogenes: 4°C, under aerobic conditions, 100 h stable [Teraguchi 1989]; 4°C, under aerobic conditions, 5 mM EDTA, 3 h stable [Teraguchi 1989]
Purification in Wolinella succinogenes: purification under anaerobic conditions [Teraguchi 1989]
Names used in Wolinella succinogenes: cNosZ [Pauleta 2020]; N2OR [Pauleta 2020]; nitrous oxide reductase [Pauleta 2020]; NosZ [Pauleta 2020]

Protein in Pyrobaculum aerophilum: studied in [Fernandes 2010]
Substrates and products in Pyrobaculum aerophilum: enzyme shows Cu+/Fe2+ oxidation kinetics that follow the Michaelis-Menten model, with 2fold to 10fold higher efficiencies for Cu+ and Fe2+ as compared with the tested aromatic compounds [Fernandes 2010]; N2O + 2 Fe2+ + 2 H+ -> N2 + H2O + 2 Fe3+ [Fernandes 2010]
Metals and ions in Pyrobaculum aerophilum: copper (3.2 mol of copper per mol of enzyme, in the as-isolated form. Presence of 0.1 mM enhances enzymic activity by 2fold) [Fernandes 2010]
KM in Pyrobaculum aerophilum: 0.032 mM for N2O (pH 7.6, 25°C) [Fernandes 2010]; 0.033 mM for Fe2+ (pH 7.6, 25°C) [Fernandes 2010]
kcat in Pyrobaculum aerophilum: 8 s-1 for N2O (pH 7.6, 25°C) [Fernandes 2010]
kcat/KM in Pyrobaculum aerophilum: 242 mM-1 s-1 for Fe2+ (pH 7.6, 25°C) [Fernandes 2010]; 250 mM-1 s-1 for N2O (pH 7.6, 25°C) [Fernandes 2010]
Variants in Pyrobaculum aerophilum: E296Q (mutation near T1 copper site, similar biochemical and spectroscopic properties to those of the wild type) [Fernandes 2010]; M297A (mutation near T1 copper site, similar biochemical and spectroscopic properties to those of the wild type) [Fernandes 2010]; M389A (mutation near T1 copper site, similar biochemical and spectroscopic properties to those of the wild type) [Fernandes 2010]; W355A (mutation near T1 copper site, similar biochemical and spectroscopic properties to those of the wild type) [Fernandes 2010]
Subunits in Pyrobaculum aerophilum: monomer (1 * 52900, calculated, 1 * 52000, SDS-PAGE) [Fernandes 2010]
Molecular weight in Pyrobaculum aerophilum: 49600 Da (gel fitlration) [Fernandes 2010]; 52000 Da (1 * 52900, calculated, 1 * 52000, SDS-PAGE) [Fernandes 2010]; 52900 Da (1 * 52900, calculated, 1 * 52000, SDS-PAGE) [Fernandes 2010]
Temperature optimum in Pyrobaculum aerophilum: 85 °C [Fernandes 2010]
Thermal stability in Pyrobaculum aerophilum: 85 °C (half-life 5.5 h) [Fernandes 2010]
Crystal structure in Pyrobaculum aerophilum: modeling of structure. The residues contributing to the semiocclusion of the T1 copper site are Trp355, Met389, and Met297. There is a negatively charged residue in the neighborhood of the T1 site, Glu296 [Fernandes 2010]
Cloning in Pyrobaculum aerophilum: expression in Escherichia coli [Fernandes 2010]
Names used in Pyrobaculum aerophilum: McoP [Fernandes 2010]; multicopper oxidase [Fernandes 2010]

Protein in Shewanella denitrificans: nosZ (Q12M27) [Schneider 2016]
Natural substrates and products in Shewanella denitrificans: nitrous oxide + 2 reduced cytochrome c -> nitrogen + H2O + 2 cytochrome c [Schneider 2016]
Substrates and products in Shewanella denitrificans: nitrous oxide + 2 reduced cytochrome c -> nitrogen + H2O + 2 cytochrome c (the copper enzyme nitrous oxide reductase catalyzes the two-electron reduction of nitrous oxide (N2O) to dinitrogen) [Schneider 2016]
Cofactors in Shewanella denitrificans: cytochrome c [Schneider 2016]
Metals and ions in Shewanella denitrificans: Ca2+ (single Ca2+ ion binds to the Ca2+-binding loop coordinated by residues Y251, E255, M263, D269, and S316 and a water molecule, Ca2+ plays a role in secondary structure stabilization during maturation of nitrous oxide reductase, required for structural stability of the binuclear CuA site) [Schneider 2016]; Cu2+ (involved in catalysis. In the absence of Ca2+, substantial parts of the enzyme surrounding the binding sites for the copper ions show structural disorder. Reconstitution of the binuclear CuA site was possible in vitro but required the presence of Ca2+ ions for a stable insertion of the center) [Schneider 2016]
Function in Shewanella denitrificans: malfunction (involved in catalysis. In the absence of Ca2+, substantial parts of the enzyme surrounding the binding sites for the copper ions show structural disorder. Reconstitution of the binuclear CuA site was possible in vitro but required the presence of Ca2+ ions for a stable insertion of the center) [Schneider 2016]; SdN2OR is a Z-type N2OR, structure modelling [Schneider 2016]
Localisation in Shewanella denitrificans: periplasm (the enzyme contains a signal peptide with the twin-arginine motif S-RR-S-F-M-G that is required for Tat-dependent translocation to the periplasm) [Schneider 2016]
Subunits in Shewanella denitrificans: homodimer (2 * 64810, maturated enzyme, sequence calculation, a homodimer with a distinct two-domain architecture in the protomer) [Schneider 2016]; calcium plays a role in secondary structure stabilization during maturation of nitrous oxide reductase. The enzyme contains a signal peptide with the twin-arginine motif S-RR-S-F-M-G that is required for Tat-dependent translocation to the periplasm. Three-dimensional structure analysis, overview [Schneider 2016]
Molecular weight in Shewanella denitrificans: 130000 Da (gel filtration) [Schneider 2016]
Crystal structure in Shewanella denitrificans: purified enzyme, sitting drop vapor diffusion method, for His6-tagged Ca2+-bound apo-N2OR enzyme: mixing of 0.0003 ml of 15mg/ml protein solution with 0.0003 ml of well solution containing PEG 3350, 0.2 M ammonium sulfate, and 0.1 M Bis-Tris-HCl, pH 5.5, for Strep-tagged Ca2+-free or -bound apo-N2OR: mixing of 0.0003 ml of 15mg/ml protein solution with 0.0003 ml of well solution containing 25% w/v PEG 3350, 0.2 M lithium sulfate monohydrate, and 0.1 M Tris-HCl, pH 8.5, 7 days, 25°C, X-ray diffraction structure determination and analysis, molecular replacement and modelling using structure PDB ID 3SBQ as template. No crystals are obtained for Ca2+-free His6-tagged apo-N2OR [Schneider 2016]
Cloning in Shewanella denitrificans: codon-optimized gene nosZ, from canonical gene cluster nosRZDFYL(X), recombinant overexpression of His6-tagged enzyme and of Strep-tagged enzyme in Escherichia coli strain BL21(DE3) [Schneider 2016]
Purification in Shewanella denitrificans: recombinant His6-tagged enzyme and Strep-tagged enzyme from Escherichia coli strain BL21(DE3) with or without bound calcium by metal affinity and streptavidin chromatography, respectively, followed by gel filtration [Schneider 2016]
Names used in Shewanella denitrificans: N2OR [Schneider 2016]; nitrous oxide reductase [Schneider 2016]; NosZ [Schneider 2016]; Sden_2219 [Schneider 2016]; SdN2OR [Schneider 2016]; Z-type N2OR [Schneider 2016]

Protein in Hyphomicrobium denitrificans: A3151 [Yamaguchi 2003]; strain DSM 1869 [Henry 2006]
Natural substrates and products in Hyphomicrobium denitrificans: N2O + reduced acceptor -> N2 + H2O + acceptor [Yamaguchi 2003]
Substrates and products in Hyphomicrobium denitrificans: N2O + reduced benzyl viologen -> N2 + H2O + benzyl viologen [Yamaguchi 2003]; N2O + reduced acceptor -> N2 + H2O + acceptor [Henry 2006]
Metals and ions in Hyphomicrobium denitrificans: copper (form A and B contain 9.0 and 8.2 Cu atoms per dimer, respectively) [Yamaguchi 2003]
Specific activity in Hyphomicrobium denitrificans: 29 µmol/min/mg (HdN2OR form A, i.e. reduced form) [Yamaguchi 2003]; 45 µmol/min/mg (HdN2OR form A, i.e. oxidized form) [Yamaguchi 2003]
Subunits in Hyphomicrobium denitrificans: dimer (2 * 65000, SDS-PAGE) [Yamaguchi 2003]
Molecular weight in Hyphomicrobium denitrificans: 65000 Da (2 * 65000, SDS-PAGE) [Yamaguchi 2003]; 105000 Da (gel filtration) [Yamaguchi 2003]
pH optimum in Hyphomicrobium denitrificans: 8.8 [Yamaguchi 2003]
pH range in Hyphomicrobium denitrificans: 7-9.5 (approx. 50% of maximal activity at pH 7.5, approx. 75% of maximal activity at pH 9.5) [Yamaguchi 2003]
Purification in Hyphomicrobium denitrificans: ammonium sulfate, DEAE-Sephadex A-50, Sephacryl S-200 [Yamaguchi 2003]
Names used in Hyphomicrobium denitrificans: HdN2OR [Yamaguchi 2003]; N2O reductase [Henry 2006]; NosZ [Henry 2006]

Protein in Pseudomonas aeruginosa: studied in [Arai 2003, SooHoo 1991]
Natural substrates and products in Pseudomonas aeruginosa: N2O + reduced acceptor -> N2 + H2O + acceptor [Arai 2003]
Substrates and products in Pseudomonas aeruginosa: N2O + H2O + benzyl viologen cation radical -> N2 + reduced benzyl viologen [SooHoo 1991]
Metals and ions in Pseudomonas aeruginosa: copper (multicopper enzyme, 2 copper centers per subunit, CuA and CuZ) [Arai 2003]; Cu (4 Cu atoms/subunit) [SooHoo 1991]
KM in Pseudomonas aeruginosa: 0.0024 mM for N2O (pH 7.1, 25°C) [SooHoo 1991]; 0.0043 mM for benzyl viologen cation radical (pH 7.1, 25°C) [SooHoo 1991]
Specific activity in Pseudomonas aeruginosa: Vmax N2O 0.2 - 0.5 micromol/min/mg, pH 7.1, 25°C [SooHoo 1991]; 27 µmol/min/mg (pH 7.1, 25°C) [SooHoo 1991]
Localisation in Pseudomonas aeruginosa: periplasm [Arai 2003]
Subunits in Pseudomonas aeruginosa: dimer [Arai 2003]; dimer (2 * 73000, SDS-PAGE) [SooHoo 1991]
Molecular weight in Pseudomonas aeruginosa: 73000 Da (2 * 73000, SDS-PAGE) [SooHoo 1991]; 120000 Da (HPLC gel filtration) [SooHoo 1991]
Cloning in Pseudomonas aeruginosa: cloning of the nos gene cluster [Arai 2003]
Names used in Pseudomonas aeruginosa: NosZ [Arai 2003]

Protein in Bradyrhizobium japonicum: nosZ (Q89XJ6) [Velasco 2004]; strain USDA110 [Sameshima-Saito 2006]; strain 562 and strain USDA110 [Henry 2006]
Natural substrates and products in Bradyrhizobium japonicum: N2O + reduced acceptor -> N2 + H2O + acceptor [Velasco 2004]
Substrates and products in Bradyrhizobium japonicum: N2O + reduced acceptor -> N2 + H2O + acceptor [Sameshima-Saito 2006, Henry 2006]
Localisation in Bradyrhizobium japonicum: periplasm [Velasco 2004]
Variants in Bradyrhizobium japonicum: deletion mutant USDA110DELTAnosZ shows no N2O reductase activity [Sameshima-Saito 2006]
Subunits in Bradyrhizobium japonicum: x * 71670, deduced from nucleotide sequence [Velasco 2004]
Molecular weight in Bradyrhizobium japonicum: 71670 Da (x * 71670, deduced from nucleotide sequence) [Velasco 2004]
Names used in Bradyrhizobium japonicum: NosZ (catalytic subunit of nitrous oxide reductase) [Velasco 2004]; N2O reductase [Sameshima-Saito 2006, Henry 2006]; nitrous oxide reductase [Sameshima-Saito 2006]; NosZ [Sameshima-Saito 2006, Henry 2006]

Protein in Achromobacter xylosoxidans: NCIMB 11015, X-ray scattering data, 20 A resolution [Ferretti 1999]
Natural substrates and products in Achromobacter xylosoxidans: nitrous oxide + reduced acceptor -> nitrogen + H2O + acceptor [Ferretti 1999]
Substrates and products in Achromobacter xylosoxidans: nitrous oxide + reduced acceptor -> nitrogen + H2O + acceptor (dithionite-reduced methyl viologen as electron donor) [Ferretti 1999]
Metals and ions in Achromobacter xylosoxidans: Cu (contains 7.1 atoms per dimer) [Ferretti 1999]
Specific activity in Achromobacter xylosoxidans: 6 µmol/min/mg [Ferretti 1999]
Subunits in Achromobacter xylosoxidans: homodimer (2 * 66871, ESI mass spectrometry) [Ferretti 1999]
Molecular weight in Achromobacter xylosoxidans: 66871 Da (2 * 66871, ESI mass spectrometry) [Ferretti 1999]; 134000 Da (gel filtration) [Ferretti 1999]
pH range in Achromobacter xylosoxidans: 9-10 (activity is maximal after incubation at high pH values) [Ferretti 1999]
Temperature range in Achromobacter xylosoxidans: 40-85 °C (activity is maximal after exposure to high temperatures) [Ferretti 1999]
Purification in Achromobacter xylosoxidans: purification under anaerobic conditions [Ferretti 1999]

Protein in Bradyrhizobium diazoefficiens: nosZ (Q89XJ6) [Sanchez 2017]
Natural substrates and products in Bradyrhizobium diazoefficiens: nitrous oxide + 2 reduced cytochrome c -> nitrogen + H2O + 2 cytochrome c [Sanchez 2017]
Cofactors in Bradyrhizobium diazoefficiens: cytochrome c [Sanchez 2017]
Function in Bradyrhizobium diazoefficiens: malfunction (the level of nosRZD transcripts is severely impaired in the nasT mutant. In the nasT background, deletions of either hairpin leads to increased level of nosRZD transcripts. Under denitrifying conditions, level of nosR, nosZ and nosD transcripts in the nasT mutant severely decrease compared with the nasS mutant and the wild-type, as for nosZ. Phenotypic effects of deletions in the nosR leader region, overview) [Sanchez 2017]; in Bradyrhizobium diazoefficiens, maximal expression of the nitrous oxide reductase gene nosZ requires oxygen limitation and the presence of a nitrogen oxide. In contrast to nosRZD coding region, nosR-leader transcript level was not affected by nasS or nasT mutations under aerobic or denitrifying conditions respectively. Mapping of two transcription start sites of nosR and identification of two potential hairpins, H1 and H2, within the 5'-leader of nosR transcripts, the two-hairpin RNA structure acts for transcription termination upstream of nosR and the binding of NasT to H1 facilitates read-through transcription to induce nos expression [Sanchez 2017]
Expression in Bradyrhizobium diazoefficiens: down-regulated (the putative transcription antiterminator NasT is a positive regulator of nosZ; but in the absence of nitrate, NasT is counteracted by the nitrate sensor NasS) [Sanchez 2017]; in Bradyrhizobium diazoefficiens, maximal expression of the nitrous oxide reductase gene nosZ requires oxygen limitation and the presence of a nitrogen oxide. In contrast to nosRZD coding region, nosR-leader transcript level was not affected by nasS or nasT mutations under aerobic or denitrifying conditions respectively. Mapping of two transcription start sites of nosR and identification of two potential hairpins, H1 and H2, within the 5'-leader of nosR transcripts, the two-hairpin RNA structure acts for transcription termination upstream of nosR and the binding of NasT to H1 facilitates read-through transcription to induce nos expression [Sanchez 2017]; up-regulated (the putative transcription antiterminator NasT is a positive regulator of nosZ, mechanism overview. But in the absence of nitrate, NasT is counteracted by the nitrate sensor NasS. NasT-mediated mechanism of nosRZDFYLX gene cluster expression, overview. NasT interacts specifically with nosR 5'-leader RNA and that the H1 hairpin contains the binding site critical for such interaction. The terminal loop of the recognition hairpin and the top base pair adjacent to it are important for the interaction with ANTAR proteins) [Sanchez 2017]
Cloning in Bradyrhizobium diazoefficiens: gene nosZ, expression as nosRZD transcript, quantitative PCR-based expression analysis [Sanchez 2017]
Names used in Bradyrhizobium diazoefficiens: nitrous oxide reductase [Sanchez 2017]; NosZ [Sanchez 2017]

References:
[Rasmussen 2000] Rasmussen, T.; Berks, B.C.; Sanders-Loehr, J.; Dooley, D.M.; Zumft, W.G.; Thomson, A.J. The catalytic center in nitrous oxide reductase, CuZ, is a copper-sulfide cluster (2000), Biochemistry, 39, 12753-12756.
[Sato 1999] Sato, K.; Okubo, A.; Yamazaki, S. Anaerobic purification and characterization of nitrous oxide reductase from Rhodobacter sphaeroides f. sp. denitrificans IL106 (1999), J. Biochem., 125, 864-868.
[Sabaty 1999] Sabaty, M.; Schwintner, C.; Cahors, S.; Richaud, P.; Vermeglio, A. Nitrite and nitrous oxide reductase regulation by nitrogen oxides in Rhodobacter sphaeroides f. sp. denitrificans IL106 (1999), J. Bacteriol., 181, 6028-6032.
[Ferretti 1999] Ferretti, S.; Grossmann, J.G.; Hasnain, S.S.; Eady, R.R.; Smith, B.E. Biochemical characterization and solution structure of nitrous oxide reductase from Alcaligenes xylosoxidans (NCIMB 11015) (1999), Eur. J. Biochem., 259, 651-659.
[Sato 1998] Sato, K.; Okubo, A.; Yamazaki, S. Characterization of a multi-copper enzyme, nitrous oxide reductase, from Rhodobacter sphaeroides f. sp. denitrificans (1998), J. Biochem., 124, 51-54.
[Farrar 1998] Farrar, J.A.; Zumft, W.G.; Thomson, A.J. CuA and CuZ are variants of the electron transfer center in nitrous oxide reductase (1998), Proc. Natl. Acad. Sci. USA, 95, 9891-9896.
[Dreusch 1996] Dreusch, A.; Riester, J.; Kroneck, P.M.; Zumft, W.G. Mutation of the conserved Cys165 outside of the CuA domain destabilizes nitrous oxide reductase but maintains its catalytic activity. Evidence for disulfide bridges and a putative protein disulfide isomerase gene (1996), Eur. J. Biochem., 237, 447-453.
[Zhang 1993] Zhang, C.s.; Hollocher, T.C. The reaction of reduced cytochromes c with nitrous oxide reductase of Wolinella succinogenes (1993), Biochim. Biophys. Acta, 1142, 253-261.
[Teraguchi 1989] Teraguchi, S.; Hollocher, T.C. Purification and some characteristics of a cytochrome c-containing nitrous oxide reductase from Wolinella succinogenes (1989), J. Biol. Chem., 264, 1972-1979.
[Viebrock 1988] Viebrock, A.; Zumft, W.G. Molecular cloning, heterologous expression, and primary structure of the structural gene for the copper enzyme nitrous oxide reductase from denitrifying Pseudomonas stutzeri (1988), J. Bacteriol., 170, 4658-4668.
[Michalski 1986] Michalski, W.P.; Hein, D.H.; Nicholas, D.J.D. Purification and characterization of nitrous oxide reductase from Rhodopseudomonas sphaeroides f.sp. denitrificans (1986), Biochim. Biophys. Acta, 872, 50-60.
[Coyle 1985] Coyle, C.L.; Zumft, W.G.; Kroneck, P.M.H.; Körner, H.; Jakob, W. Nitrous oxide reductase from denitrifying Pseudomonas perfectomarina. Purification and properties of a novel multicopper enzyme (1985), Eur. J. Biochem., 153, 459-467.
[McEwan 1985] McEwan, A.G.; Greenfield, A.J.; Wetzstein, H.G.; Jackson, J.B.; Ferguson, S.J. Nitrous oxide reduction by members of the family Rhodospirillaceae and the nitrous oxide reductase of Rhodopseudomonas capsulata (1985), J. Bacteriol., 164, 823-830.
[Snyder 1984] Snyder, S.W.; Hollocher, T.C. Nitrous oxide reductase and the 120,000 MW copper protein of N2-producing denitrifying bacteria are different entities (1984), Biochem. Biophys. Res. Commun., 119, 588-592.
[Zumft 1982] Zumft, W.G.; Matsubara, T. A novel kind of multi-copper protein as terminal oxidoreductase of nitrous oxide respiration in Pseudomonas perfectomarinus (1982), FEBS Lett., 148, 107-112.
[Velasco 2004] Velasco, L.; Mesa, S.; Xu, C.A.; Delgado, M.J.; Bedmar, E.J. Molecular characterization of nosRZDFYLX genes coding for denitrifying nitrous oxide reductase of Bradyrhizobium japonicum (2004), Antonie van Leeuwenhoek, 85, 229-235.
[Yamaguchi 2003] Yamaguchi, K.; Kawamura, A.; Ogawa, H.; Suzuki, S. Characterization of nitrous oxide reductase from a methylotrophic denitrifying bacterium, Hyphomicrobium denitrificans A3151 (2003), J. Biochem., 134, 853-858.
[Arai 2003] Arai, H.; Mizutani, M.; Igarashi, Y. Transcriptional regulation of the nos genes for nitrous oxide reductase in Pseudomonas aeruginosa (2003), Microbiology, 149, 29-36.
[Mattila 2005] Mattila, K.; Haltia, T. How does nitrous oxide reductase interact with its electron donors?--A docking study (2005), Proteins, 59, 708-722.
[SooHoo 1991] SooHoo, C.K.; Hollocher, T.C. Purification and characterization of nitrous oxide reductase from Pseudomonas aeruginosa strain P2 (1991), J. Biol. Chem., 266, 2203-2209.
[Sameshima-Saito 2006] Sameshima-Saito, R.; Chiba, K.; Hirayama, J.; Itakura, M.; Mitsui, H.; Eda, S.; Minamisawa, K. Symbiotic Bradyrhizobium japonicum reduces N2O surrounding the soybean root system via nitrous oxide reductase (2006), Appl. Environ. Microbiol., 72, 2526-2532.
[Henry 2006] Henry, S.; Bru, D.; Stres, B.; Hallet, S.; Philippot, L. Quantitative detection of the nosZ gene, encoding nitrous oxide reductase, and comparison of the abundances of 16S rRNA, narG, nirK, and nosZ genes in soils (2006), Appl. Environ. Microbiol., 72, 5181-5189.
[Ghosh 2007] Ghosh, S.; Gorelsky, S.I.; George, S.D.; Chan, J.M.; Cabrito, I.; Dooley, D.M.; Moura, J.J.; Moura, I.; Solomon, E.I. Spectroscopic, computational, and kinetic studies of the mu4-sulfide-bridged tetranuclear CuZ cluster in N2O reductase: pH effect on the edge ligand and its contribution to reactivity (2007), J. Am. Chem. Soc., 129, 3955-3965.
[Fernandes 2010] Fernandes, A.T.; Damas, J.M.; Todorovic, S.; Huber, R.; Baratto, M.C.; Pogni, R.; Soares, C.M.; Martins, L.O. The multicopper oxidase from the archaeon Pyrobaculum aerophilum shows nitrous oxide reductase activity (2010), FEBS J., 277, 3176-3189.
[DellAcqua 2012] DellAcqua, S.; Pauleta, S.; Moura, J.; Moura, I. Biochemical characterization of the purple form of Marinobacter hydrocarbonoclasticus nitrous oxide reductase (2012), Philos. Trans. R. Soc. Lond. B Biol. Sci., 367, 1204-1212.
[Wan 2012] Wan, S.; Mottiar, Y.; Johnson, A.M.; Goto, K.; Altosaar, I. Expression of the nos operon proteins from Pseudomonas stutzeri in transgenic plants to assemble nitrous oxide reductase (2012), Transgenic Res., 21, 593-603.
[Schneider 2016] Schneider, L.K.; Einsle, O. Role of calcium in secondary structure stabilization during maturation of nitrous oxide reductase (2016), Biochemistry, 55, 1433-1440 .
[Johnston 2015] Johnston, E.M.; DellAcqua, S.; Pauleta, S.R.; Moura, I.; Solomon, E.I. Protonation state of the Cu4S2 CuZ site in nitrous oxide reductase redox dependence and insight into reactivity (2015), Chem. Sci., 6, 5670-5679 .
[Sanchez 2017] Sanchez, C.; Mitsui, H.; Minamisawa, K. Regulation of nitrous oxide reductase genes by NasT-mediated transcription antitermination in Bradyrhizobium diazoefficiens (2017), Environ. Microbiol. Rep., 9, 389-396 .
[Johnston 2017] Johnston, E.M.; Carreira, C.; DellAcqua, S.; Dey, S.G.; Pauleta, S.R.; Moura, I.; Solomon, E.I. Spectroscopic definition of the CuZ* intermediate in turnover of nitrous oxide reductase and molecular insight into the catalytic mechanism (2017), J. Am. Chem. Soc., 139, 4462-4476 .
[Zhang 2021] Zhang, L.; Bill, E.; Kroneck, P.M.H.; Einsle, O. Histidine-gated proton-coupled electron transfer to the CuA site of nitrous oxide reductase (2021), J. Am. Chem. Soc., 143, 830-838 .
[Kroneck 2018] Kroneck, P.M.H. Walking the seven lines binuclear copper A in cytochrome c oxidase and nitrous oxide reductase (2018), J. Biol. Inorg. Chem., 23, 27-39 .
[Carreira 2020] Carreira, C.; Nunes, R.F.; Mestre, O.; Moura, I.; Pauleta, S.R. The effect of pH on Marinobacter hydrocarbonoclasticus denitrification pathway and nitrous oxide reductase (2020), J. Biol. Inorg. Chem., 25, 927-940 .
[Carreira 2017] Carreira, C.; Pauleta, S.R.; Moura, I. The catalytic cycle of nitrous oxide reductase - The enzyme that catalyzes the last step of denitrification (2017), J. Inorg. Biochem., 177, 423-434 .
[Pauleta 2020] Pauleta, S.R.; Carepo, M.S.P.; Moura, I. The tetranuclear copper-sulfide center of nitrous oxide reductase (2020), Met. Ions Life Sci., 20, 139-164 .